Automatic matches of the figure's words to Homo sapiens gene names (unchecked): IL1B, TIRAP, MYD88, PDK1, CD14
Automatic matches of the figure's words to Mus musculus gene names (unchecked): Tirap, Myd88, Mapk14, Pdk1, Cd14

Caption: “-” means that transcription of genes and/or pathway activation were diminished by BRP. “+” that transcription of genes and/or pathway activation were increased by BRP. LPS-activated macrophages are polarized in M1, but BRP treatment promoted an altered M1 phenotype. BRP led to inhibition of genes related to Toll-like receptor (Cd14, Elk1, Pik3cg, Tirap and Tlr4). The resulting attenuation of TLR-mediated signaling led to the inhibition of NFκB, Mitogen-Activated Protein Kinase (MAPK) and PI3K/AKT pathways. Thus BRP decreased the production of cytokines and nitric oxide, involved in the inflammatory process. Adapted from Qiagen’s website (https://www.qiagen.com/br/shop/genes-and-pathways/pathway-central/?q=).
Paper: Brazilian Red Propolis Attenuates Inflammatory Signaling Cascade in LPS-Activated Macrophages. Bruno Bueno-Silva, et al. PLoS One. 2015;10(12):e0144954. PMC4684384, F5
Pathway figure: Brazilian Red Propolis Attenuates Inflammatory Signaling Cascade in LPS-Activated Macrophages
